PIM2 (Pim-2 proto-oncogene, serine/threonine kinase)
Homo sapiens, PhosphoSitePlus kinase-substrate dataset

Notation: residue and position, then seven residues on each side, with modifiable residues in lower case

Substrates (13):
- CDKN1A (cyclin dependent kinase inhibitor 1A): T145 QGRkRRQtsMTDFyH (in vivo and in vitro); S146 GRkRRQtsMTDFyHs (in vitro)
- FBP1 (fructose-bisphosphatase 1): S144 FGIYRKKsTDEPSEK in FBPase (in vivo and in vitro)
- HK2 (hexokinase 2): T473 QHRARQktLEHLQLS in Hexokinase_1 (in vivo and in vitro)
- HSF1 (heat shock transcription factor 1): T120 ENIkRkVtsVSTLks (in vivo and in vitro)
- IRS1 (insulin receptor substrate 1): S1101 GCRRRHssEtFsStP (in vivo)
- LDHA (lactate dehydrogenase A): S319 EEARLkksADtLWGI in Ldh_1_C (in vitro); S161 PkNrVIGsGCNLDsA (in vivo and in vitro)
- MYC (MYC proto-oncogene, bHLH transcription factor): S308 GHskPPHsPLVLkrC in Myc_N (in vitro)
- PFKFB3 (6-phosphofructo-2-kinase/fructose-2,6-biphosphatase 3): S478 tKKPRINsFEEHVAS (in vivo and in vitro)
- PFKFB4 (6-phosphofructo-2-kinase/fructose-2,6-biphosphatase 4): T140 TTRERRAtIFNFGEQ (in vivo and in vitro)
- PKM (pyruvate kinase M1/2): T454 RAPIIAVtRNPQtAR in PK_C (in vivo and in vitro)
- PRKAA1 (protein kinase AMP-activated catalytic subunit alpha 1): S467 LQLyQVDsRTYLLDF in AdenylateSensor (in vivo and in vitro)
- PSMD2 (proteasome 26S subunit ubiquitin receptor, non-ATPase 2): S361 ENNrFGGsGsQVDsA (in vivo and in vitro)
- STAT5B (signal transducer and activator of transcription 5B): S731 TyMDQAPsPAVCPQA (in vitro)
